A KEGG ortholog group

Reactions catalysed
* Penicillin + H2O <=> Penicilloic acid (R06363)

Pathways
* beta-Lactam resistance (map01501)

Functional classification
* Enzymes > 3. Hydrolases > 3.5  Acting on carbon-nitrogen bonds, other than peptide bonds > 3.5.2  In cyclic amides > 3.5.2.6  beta-lactamase

This ortholog is metallo-beta-lactamase class B.
KEGG ortholog K17837
Symbol: bla2, blm, ccrA, blaB
EC: 3.5.2.6

Cross-references
* COG: COG0491
* GO: 0008800

References
* Bebrone C. Metallo-beta-lactamases (classification, activity, genetic organization, structure, zinc coordination) and their superfamily. Biochem Pharmacol 74:1686-701 (2007) doi:10.1016/j.bcp.2007.05.021
* Hall BG et al. The metallo-beta-lactamases fall into two distinct phylogenetic groups. J Mol Evol 57:249-54 (2003) doi:10.1007/s00239-003-2471-0
